# ELF4 (E74 like ETS transcription factor 4)

Organism: Homo sapiens
Source: PhosphoSitePlus regulatory sites

Modified sites with a known effect (5):
- S369 phosphorylation: ASLELGPsLDEEIPT | function: molecular association, regulation | process: transcription, induced; signaling pathway regulation | other binding: DNA (induced) | note: antviral immune signaling; activates IFN-beta expression;  promotes IFN type I transcription | PMID 30890658
- S641 phosphorylation: SGSLLTRsPTPAPFS | function: protein degradation | process: transcription, induced; signaling pathway regulation | note: regulates MKK4/JNK pathway | PMID 16581786; 21465527; 25081543
- T643 phosphorylation: SLLTRSPtPAPFSPF | function: protein degradation | PMID 16581786; 25081543
- S648 phosphorylation: SPTPAPFsPFNPTSL | function: protein degradation | PMID 16581786; 25081543
- K657 sumoylation: FNPTSLIkMEPHDI_ | function: molecular association, regulation | process: transcription, inhibited | other binding: DNA (disrupted) | PMID 16904644

Protein type: DNA-binding; Oncoprotein; Transcription factor
UniProt: Q99607
